EC 3.5.1.105: chitin disaccharide deacetylase (BRENDA) (part 2 of 2)
Reaction: N,N'-diacetylchitobiose + H2O = N-acetyl-beta-D-glucosaminyl-(1->4)-D-glucosamine + acetate

Hirano, T.; Shiraishi, H.; Ikejima, M.; Uehara, R.; Hakamata, W.; Nishio, T. Chitin oligosaccharide deacetylase from Shewanella baltica ATCC BAA-1091 (2017), Biosci. Biotechnol. Biochem., 81, 547-550 .
Organisms: Shewanella baltica, Shewanella baltica ATCC BAA-1091, Shewanella baltica OS155
Protein: Sbal_1411 (A3D2G6) [Shewanella baltica, Shewanella baltica ATCC BAA-1091, Shewanella baltica OS155]
Natural substrates and products: chitin + H2O -> ? [Shewanella baltica, Shewanella baltica OS155, Shewanella baltica ATCC BAA-1091]; chitin oligosaccharide deacetylase (COD) is an enzyme that catalyzes the hydrolysis of the acetamide bond of the second N-acetyl-D-glucosamine (GlcNAc) residue from the non-reducing end of chitin oligosaccharides and shows the highest activity against N,N'-diacetylchitobiose (GlcNAc)2 [Shewanella baltica, Shewanella baltica OS155, Shewanella baltica ATCC BAA-1091]; N,N'-diacetylchitobiose + H2O -> N-acetyl-beta-D-glucosaminyl-(1->4)-D-glucosamine + acetate [Shewanella baltica]
Substrates and products: product determination by reaction with beta-N-acetylhexisosaminidase (NAGase), an exo-type glycosidase that liberates GlcNAc from non-reducing end of N-acetyl-beta-D-hexosaminides, detected by TLC. No activity of the recombinant enzyme with N-acetyl-D-glucosamine [Shewanella baltica, Shewanella baltica OS155, Shewanella baltica ATCC BAA-1091]; N,N',N'',N'''-tetraacetylchitotetraose + H2O -> ? [Shewanella baltica, Shewanella baltica OS155, Shewanella baltica ATCC BAA-1091]; N,N',N''-triacetylchitotriose + H2O -> ? [Shewanella baltica, Shewanella baltica OS155, Shewanella baltica ATCC BAA-1091]; N,N'-diacetylchitobiose + H2O -> N-acetyl-beta-D-glucosaminyl-(1->4)-D-glucosamine + acetate (preferred substrate) [Shewanella baltica]
KM: 0.83 mM for N,N'-diacetylchitobiose (pH 8.0, 37°C) [Shewanella baltica]
kcat: 17 s-1 for N,N'-diacetylchitobiose (pH 8.0, 37°C) [Shewanella baltica]
kcat/KM: 20.5 mM-1 s-1 for N,N'-diacetylchitobiose (pH 8.0, 37°C) [Shewanella baltica]
Specific activity: 0.029 µmol/min/mg (purified recombinant enzyme, pH 8.0, 37°C, substrate N,N',N''-triacetylchitotriose) [Shewanella baltica]; 0.22 µmol/min/mg (purified recombinant enzyme, pH 8.0, 37°C, substrate N,N',N'',N'''-tetraacetylchitotetraose) [Shewanella baltica]; 9.4 µmol/min/mg (purified recombinant enzyme, pH 8.0, 37°C, substrate N,N'-diacetylchitobiose) [Shewanella baltica]
Function: evolution (chitin oligosaccharide deacetylase (COD) typically comprise two carbohydrate-binding domains (CBDs) and one polysaccharide deacetylase domain. In contrast, Shewanella baltica ATCC BAA-1091 COD (Sb-COD) has only one CBD, yet exhibits chitin-binding properties and substrate specificities similar to those of other CODs) [Shewanella baltica]
pH optimum: 8 (recombinant enzyme) [Shewanella baltica]
Temperature optimum: 40 °C (recombinant enzyme) [Shewanella baltica]
Cloning: gene Sbal_1411, cloning in Escherichia coli strain DH5alpha and recombinant expression in Escherichia coli strain HMS174(DE3), the recombinant protein is secreted to the culture medium [Shewanella baltica]
Purification: recombinant enzyme from Escherichia coli strain HMS174(DE3) by ammonium sulfate fractionation, anion exchange and hydrophic interaction chromatography, ultrafiltration, and gel filtration [Shewanella baltica]
Names used: COD [Shewanella baltica]; Sb-COD [Shewanella baltica]; Sbal_1411 [Shewanella baltica]

Kaczmarek, M.; Struszczyk-Swita, K.; Li, X.; Szczesna-Antczak, M.; Daroch, M. Enzymatic modifications of chitin, chitosan, and chitooligosaccharides (2019), Front. Bioeng. Biotechnol., 7, 243 .
Organisms: Puccinia graminis f. sp. tritici, Puccinia graminis f. sp. tritici CRL 75-36-700-3, Puccinia graminis f. sp. tritici race SCCL, Shewanella baltica, Shewanella baltica ATCC BAA-1091, Shewanella baltica OS155, Vibrio cholerae serotype O1, Vibrio cholerae serotype O1 ATCC 39315, Vibrio cholerae serotype O1 El Tor Inaba N16961
Protein: PGTG_04950 (E3K3D7) [Puccinia graminis f. sp. tritici, Puccinia graminis f. sp. tritici CRL 75-36-700-3, Puccinia graminis f. sp. tritici race SCCL]; Sbal_1411 (A3D2G6) [Shewanella baltica, Shewanella baltica ATCC BAA-1091, Shewanella baltica OS155]; VC_1280 (Q9KSH6) [Vibrio cholerae serotype O1, Vibrio cholerae serotype O1 ATCC 39315, Vibrio cholerae serotype O1 El Tor Inaba N16961]
Substrates and products: activity increases with decreasing DP [Vibrio cholerae serotype O1, Vibrio cholerae serotype O1 El Tor Inaba N16961, Vibrio cholerae serotype O1 ATCC 39315]; activity increases with increasing DP [Puccinia graminis f. sp. tritici, Puccinia graminis f. sp. tritici race SCCL, Puccinia graminis f. sp. tritici CRL 75-36-700-3]; increase in activity DP2 > DP4 > DP3, product analysis [Shewanella baltica, Shewanella baltica OS155, Shewanella baltica ATCC BAA-1091]; N,N',N'',N''', N''''-pentaacetylchitopentaose + H2O -> ? [Puccinia graminis f. sp. tritici, Vibrio cholerae serotype O1, Puccinia graminis f. sp. tritici race SCCL, Puccinia graminis f. sp. tritici CRL 75-36-700-3]; N,N',N'',N''',N'''',N'''''-hexaacetylchitohexaose + H2O -> ? [Puccinia graminis f. sp. tritici, Vibrio cholerae serotype O1, Vibrio cholerae serotype O1 El Tor Inaba N16961, Puccinia graminis f. sp. tritici race SCCL, Puccinia graminis f. sp. tritici CRL 75-36-700-3, Vibrio cholerae serotype O1 ATCC 39315]; N,N',N'',N'''-tetraacetylchitotetraose + H2O -> ? [Shewanella baltica, Puccinia graminis f. sp. tritici, Vibrio cholerae serotype O1, Vibrio cholerae serotype O1 El Tor Inaba N16961, Puccinia graminis f. sp. tritici race SCCL, Shewanella baltica OS155, Puccinia graminis f. sp. tritici CRL 75-36-700-3, Shewanella baltica ATCC BAA-1091, Vibrio cholerae serotype O1 ATCC 39315]; N,N',N''-triacetylchitotriose + H2O -> ? [Shewanella baltica, Vibrio cholerae serotype O1, Vibrio cholerae serotype O1 El Tor Inaba N16961, Shewanella baltica OS155, Shewanella baltica ATCC BAA-1091, Vibrio cholerae serotype O1 ATCC 39315]; N,N'-diacetylchitobiose + H2O -> N-acetyl-beta-D-glucosaminyl-(1->4)-D-glucosamine + acetate (preferred substrate) [Shewanella baltica, Vibrio cholerae serotype O1, Vibrio cholerae serotype O1 El Tor Inaba N16961, Shewanella baltica OS155, Shewanella baltica ATCC BAA-1091, Vibrio cholerae serotype O1 ATCC 39315]
Function: evolution (chitin deacetylases and chitooligosaccharides deacetylases [EC 3.5.1.105 (CODa)]. ChDas and CODa are a group of enzymes catalyzing the hydrolysis of acetamido groups of N-acetyl-D-glucosamine residues in chitin, chitosan and chitooligosaccharides, respectively. Both of these groups of enzymes are classified in the carbohydrate esterase family 4 (CE4) in the CAZY database) [Shewanella baltica, Puccinia graminis f. sp. tritici, Vibrio cholerae serotype O1]; biotransformation of chitin into chitosan through enzymatic deacetylation can be achieved with chitin deacetylases (EC 3.5.1.41, ChDa). Other enzymes involved in chitin and chitosan conversion are chitinases (EC 3.2.1.14) and chitosanases (EC 3.2.1.132). Both of them catalyze the hydrolysis of glycosidic bonds but differ in substrate specificity, hydrolysing bonds of chitin and chitosan, respectively. Obtained chitooligosaccharides can be further enzymatically modified by chitooligosaccharides deacetylases (EC 3.5.1.105, CODa) to obtain products with desired chain arrangement [Shewanella baltica, Puccinia graminis f. sp. tritici, Vibrio cholerae serotype O1]; physiological function (CODa isolated from different sources exhibit different catalytic mechanisms, indicating that a variety of well-defined chitooligosaccharides can be produced during a single enzymatic reaction) [Shewanella baltica, Puccinia graminis f. sp. tritici, Vibrio cholerae serotype O1]
Variants: biotransformation of chitin into chitosan through enzymatic deacetylation can be achieved with chitin deacetylases (EC 3.5.1.41, ChDa). Other enzymes involved in chitin and chitosan conversion are chitinases (EC 3.2.1.14) and chitosanases (EC 3.2.1.132). Both of them catalyze the hydrolysis of glycosidic bonds but differ in substrate specificity, hydrolysing bonds of chitin and chitosan, respectively. Obtained chitooligosaccharides can be further enzymatically modified by chitooligosaccharides deacetylases (EC 3.5.1.105, CODa) to obtain products with desired chain arrangement [Shewanella baltica, Puccinia graminis f. sp. tritici, Vibrio cholerae serotype O1]
Application: synthesis (biotransformation of chitin into chitosan through enzymatic deacetylation can be achieved with chitin deacetylases (EC 3.5.1.41, ChDa). Other enzymes involved in chitin and chitosan conversion are chitinases (EC 3.2.1.14) and chitosanases (EC 3.2.1.132). Both of them catalyze the hydrolysis of glycosidic bonds but differ in substrate specificity, hydrolysing bonds of chitin and chitosan, respectively. Obtained chitooligosaccharides can be further enzymatically modified by chitooligosaccharides deacetylases (EC 3.5.1.105, CODa) to obtain products with desired chain arrangement) [Shewanella baltica, Puccinia graminis f. sp. tritici, Vibrio cholerae serotype O1]
Names used: chitooligosaccharide deacetylase [Shewanella baltica, Puccinia graminis f. sp. tritici, Vibrio cholerae serotype O1]; codA [Shewanella baltica, Puccinia graminis f. sp. tritici, Vibrio cholerae serotype O1]; NodB homology domain-containing protein (UniProt) [Puccinia graminis f. sp. tritici, Vibrio cholerae serotype O1]; PGTG_04950 [Puccinia graminis f. sp. tritici]; polysaccharide deacetylase (UniProt) [Shewanella baltica]; Sbal_1411 [Shewanella baltica]; VC_1280 [Vibrio cholerae serotype O1]

Hirano, T.; Okubo, M.; Tsuda, H.; Yokoyama, M.; Hakamata, W.; Nishio, T. Chitin heterodisaccharide, released from chitin by chitinase and chitin oligosaccharide deacetylase, enhances the chitin-metabolizing ability of Vibrio parahaemolyticus (2019), J. Bacteriol., 201, e00270-19 .
Organisms: Vibrio parahaemolyticus RIMD 2210633
Protein: VP2633 (Q87LH9) (serotype O3:K6)
Function: metabolism (Vibrio parahaemolyticus strain RIMD 2210633 secretes both chitinase and chitin oligosaccharide deacetylase (COD) and produces beta-N-acetyl-D-glucosaminyl-(1,4)-D-glucosamine (GlcNAc-GlcN) from chitin. GlcNAc-GlcN induces chitinase production by several strains of Vibrio harboring chitin oligosaccharide deacetylase genes. Enzyme chitin oligosaccharide deacetylase is involved in the Vibrio chitin degradation system degrading N,N'-diacetylchitobiose, a homodisaccharide produced from chitin, which is known to induce the expression of genes encoding several proteins involved in chitin metabolism in Vibrio strains. (GlcNAc)2 is deacetylated to GlcNAc-GlcN by COD); examination of the induction of protein expression by several sugars released from chitin using peptide mass fingerprinting and confirming the expression of genes encoding enzymes involved in chitin metabolism using real-time quantitative PCR analysis, detailed overview; physiological function (the enzyme hydrolyzes the N-acetyl group at the reducing-end GlcNAc residue of (GlcNAc)2 to generate the heterodisaccharide beta-N-acetyl-D-glucosaminyl-(1,4)-D-glucosamine (GlcNAc-GlcN))
Expression: up-regulated (COD, encoded by gene VP2638, is detected at a high coverage in the culture supernatant, and its expression appears to be induced by disaccharides over 50fold)
Cloning: gene VP2638, quantitative real-time PCR expression analysis
Names used: chitin disaccharide deacetylase; chitin oligosaccharide deacetylase; COD; VP2638

Jiang, Z.; Lv, X.; Liu, Y.; Shin, H.D.; Li, J.; Du, G.; Liu, L. Biocatalytic production of glucosamine from N-acetylglucosamine by diacetylchitobiose deacetylase (2018), J. Microbiol. Biotechnol., 28, 1850-1858 .
Organisms: Pyrococcus horikoshii, Pyrococcus horikoshii ATCC 700860, Pyrococcus horikoshii DSM 12428, Pyrococcus horikoshii JCM 9974, Pyrococcus horikoshii NBRC 100139, Pyrococcus horikoshii OT-3
Protein: PH0499 (O58235) [Pyrococcus horikoshii, Pyrococcus horikoshii ATCC 700860, Pyrococcus horikoshii DSM 12428, Pyrococcus horikoshii JCM 9974, Pyrococcus horikoshii NBRC 100139, Pyrococcus horikoshii OT-3]
Natural substrates and products: N-acetyl-D-glucosamine + H2O -> D-glucosamine + acetate [Pyrococcus horikoshii, Pyrococcus horikoshii DSM 12428, Pyrococcus horikoshii NBRC 100139, Pyrococcus horikoshii JCM 9974, Pyrococcus horikoshii ATCC 700860, Pyrococcus horikoshii OT-3]
pH optimum: 7.5 (recombinant enzyme) [Pyrococcus horikoshii]
Temperature optimum: 80 °C (recombinant enzyme) [Pyrococcus horikoshii]
Temperature range: 30-90 °C (high activity at 40-90°C, 50% of maximal activity at 30°C) [Pyrococcus horikoshii]
Cloning: gene PH0499, recombinant expression of the enzyme in Escherichia coli strain BL21(DE3) and in Bacillus subtilis strain WB600, subcloning in Escherichia coli strain JM109, method optimization, overview [Pyrococcus horikoshii]
Application: synthesis (biocatalytic production of glucosamine from N-acetylglucosamine by diacetylchitobiose deacetylase. Although both strains are biocatalytically active, the performance of Bacillus subtilis is 2fold more effective. Establishment of an efficient biotransformation process for the biotechnological production of GlcN in Bacillus subtilis that is more environmentally friendly than the traditional multistep chemical synthesis approach. The overall optimal conditions are 18.6 g/l cells at 40°C, pH 7.5 for 3 h in 3-l bioreactor) [Pyrococcus horikoshii]
Names used: Dacph [Pyrococcus horikoshii]; diacetylchitobiose deacetylase [Pyrococcus horikoshii]; PH0499 [Pyrococcus horikoshii]

Kim, E.J.; Park, M.K.; Byun, H.J.; Kang, G.J.; Yu, L.; Kim, H.J.; Shim, J.G.; Lee, H.; Lee, C.H. YdjC chitooligosaccharide deacetylase homolog induces keratin reorganization in lung cancer cells involvement of interaction between YDJC and CDC16 (2018), Oncotarget, 9, 22915-22928 .
Organisms: Homo sapiens
Protein: YDJC (A8MPS7)
Natural substrates and products: YDJC binds to CDC16
Inhibitors (-): CDC16 (binds to the enzyme and inhibits sphingosylphosphorylcholine (SPC)-induced phosphorylation and reorganization of keratin 8 (K8) induced by YdjC)
Function: evolution (YDJC belongs to the YDJC superfamily and exerts deacetylase activity); malfunction (gene silencing of YDJC suppresses sphingosylphosphorylcholine (SPC)-induced events. YdjC overexpression induces the SPC-induced events. YdjC deacetylase dominant negative mutant (YDJCD13A) does not induce SPC-induced events. YDJC siRNA reduces ERK activation and overexpression of YDJC induces ERK activation. The siRNA of ERK1 or ERK2 suppresses YDJC-induced phosphorylation and reorganization of keratin 8 (K8), and migration and invasion); metabolism (involvement of the deacetylase activity of YDJC in keratin reorganization); physiological function (role and molecular mechanisms of YdjC chitooligosaccharide deacetylase homologue YDJC in sphingosylphosphorylcholine (SPC)-induced phosphorylation and reorganization of keratin 8 (K8), and migration and invasion (SPC-induced events), overview)
Expression: up-regulated (sphingosylphosphorylcholine induced expression of YDJC in a dose- and time-dependent manner)
Source tissue: A-549 cell; lung; lung cancer cell (YDJC expression is increased in patient lung adenocarcinoma); NCI-H1703 cell; NCI-H23 cell
Variants: D13A (site-directed mutagenesis, the enzyme mutant lost its activity to induce sphingosylphosphorylcholine (SPC)-induced phosphorylation and reorganization of keratin 8. Overexpression of YDJCD13A cannot induce K8 phosphorylation, and YDJCD13A overexpression suppresses SPC-induced migration and invasion of A549 lung cancer cells. For gene silencing of YDJC, the A-549, H-1703, and H-23 cells are transfected with YDJC siRNA or control siRNA and stimulated with or without SPC)
Application: diagnostics (the overall survival is high in lung cancer patients having low expression level of YDJC, while progression free survival is decreased in patients having high expression level of YDJC)
Names used: chitooligosaccharide deacetylase homolog; YdjC; YDJC deacetylase

Hamer, S.; Cord-Landwehr, S.; Biarnes, X.; Planas, A.; Waegeman, H.; Moerschbacher, B.; Kolkenbrock, S. Enzymatic production of defined chitosan oligomers with a specific pattern of acetylation using a combination of chitin oligosaccharide deacetylases (2015), Sci. Rep., 5, 8716 .
Organisms: Rhizobium sp., Rhizobium sp. GRH2, Vibrio cholerae
Protein: A0A0N7AXL7 [Rhizobium sp., Rhizobium sp. GRH2]
Substrates and products: enzymatic production of defined chitosan oligomers with a specific pattern of acetylation using a combination of chitin oligosaccharide deacetylases, method evaluation and optiization, overview. Production of specific chitosan oligomers which are deacetylated at the first two units starting from the non-reducing end by the combined use of two different chitin deacetylases, namely NodB from Rhizobium sp. GRH2 that deacetylates the first unit and chitin oligosaccharide deacetylase (COD) from Vibrio cholerae that deacetylates the second unit starting from the non-reducing end. Both chitin deacetylases accept the product of each other resulting in production of chitosan oligomers with a novel and defined PA. COD deacetylates the second unit from the non-reducing end. COD is active on short chitin oligosaccharides [Vibrio cholerae]; enzymatic production of defined chitosan oligomers with a specific pattern of acetylation using a combination of chitin oligosaccharide deacetylases, method evaluation and optimization, overview. Production of specific chitosan oligomers which are deacetylated at the first two units starting from the non-reducing end by the combined use of two different chitin deacetylases, namely NodB from Rhizobium sp. GRH2 that deacetylates the first unit and COD from Vibrio cholerae that deacetylates the second unit starting from the non-reducing end. Both chitin deacetylases accept the product of each other resulting in production of chitosan oligomers with a novel and defined PA. NodB deacetylates exclusively the GlcNAc unit at the non-reducing end. The chitin deacetylase activity of NodB is tested against GlcNAc1-6. NodB is not active towards GlcNAc1, but converts GlcNAc2-6 completely into mono-deacetylated chitosan oligomers [Rhizobium sp., Rhizobium sp. GRH2]; N,N',N'',N''', N''''-pentaacetylchitopentaose + H2O -> GlcNAc-beta-1,4-GlcNAc-beta-1,4-GlcNAc-beta-1,4-GlcNAc-beta-1,4-GlcN + acetate [Vibrio cholerae, Rhizobium sp., Rhizobium sp. GRH2]
Function: pattern of acetylation of GlcNAc5 after hydrolysis with NodB from Rhizobium sp. strain GRH2 by enzymatic sequencing in combination with UHPLC-ELSD-ESI-MS analysis, overview [Rhizobium sp.]
pH optimum: 8 (recombinant enzyme) [Vibrio cholerae]; 9 (recombinant enzyme) [Rhizobium sp.]
Temperature optimum: 37 °C (recombinant enzyme) [Rhizobium sp.]; 45 °C (recombinant enzyme) [Vibrio cholerae]
Cloning: gene cod, recombinant expression of StrepII-tagged enzyme in Escherichia coli strain Rosetta 2 (DE3) [Vibrio cholerae]; gene nodB, recombinant expression of StrepII-tagged enzyme in Escherichia coli strain BL21(DE3) [Rhizobium sp.]
Purification: recombinant StrepII-tagged enzyme from Escherichia coli strain BL21(DE3) by streptactin affinity chromatography [Rhizobium sp.]; recombinant StrepII-tagged enzyme from Escherichia coli strain Rosetta 2 (DE3) by streptactin affinity chromatography [Vibrio cholerae]
Application: synthesis (enzymatic production of defined chitosan oligomers with a specific pattern of acetylation using a combination of chitin oligosaccharide deacetylases. Production of chitosan oligomers by partial chemical or physical depolymerisation of the respective polymers has severe disadvantages. Not only does the production of the oligomers typically involve harsh thermo-chemical treatments or strong physical forces, which may be environmentally unfriendly and/or partially destructive to the oligosaccharides produced, but also the production is highly difficult to control leading to broad heterogeneous mixtures, and the outcome is strongly dependent on the chemical and physical characteristics of the starting material. Partial enzymatic hydrolysis of chitosan polymers using chitosan hydrolysing enzymes such as chitinases or chitosanases with well-defined cleavage specificities has been proposed as an alternative to chemical or physical depolymerisation. But, this attempt is also strongly dependent on the starting material and it, too, leads to the production of heterogeneous mixtures of chitosan oligomers. Still, due to the cleavage specificities of the enzymes, the resulting mixture will be better defined than the chitosan oligomer mixtures obtained by chemical or physical depolymerisation) [Vibrio cholerae, Rhizobium sp.]
Names used: chitin oligosaccharide deacetylase [Vibrio cholerae]; COD [Vibrio cholerae]; NodB [Rhizobium sp.]